Organism: Ruminiclostridium cellulolyticum (strain ATCC 35319 / DSM 5812 / JCM 6584 / H10) (Clostridium cellulolyticum)

Sub-pathway: quinolinate from iminoaspartate
Step 1 of 1: Quinolinate synthase, gene nadA (Ccel_3480), UniProt B8I2A5, EC 2.5.1.72
  iminosuccinate + dihydroxyacetone phosphate => quinolinate + phosphate + 2 H2O + H(+) [RHEA:25888]
  Cofactors: [4Fe-4S] cluster
  Location: Cytoplasm
  Evidence for the pathway: by sequence model

Pathway: NAD(+) biosynthesis (cofactor biosynthesis) in Ruminiclostridium cellulolyticum (strain ATCC 35319 / DSM 5812 / JCM 6584 / H10) (Clostridium cellulolyticum).
